One subsystem of iAM_Pc455, a genome-scale metabolic model of Plasmodium cynomolgi strain B: 1 reaction and 2 genes.
The model file names no subsystems; reactions are grouped by the subsystem or pathway that their identifiers have in BiGG, VMH, KEGG or MetaCyc, so a group may be only a fragment of its pathway.

1. Lysine decarboxylase, EC 4.1.1.18
   H+ + L-Lysine -> 1,5-Diaminopentane + CO2  (cytosol)
   Genes: PCYB_031350 or PCYB_052680

Subsystem: Threonine and Lysine Metabolism